Alternatively Spliced Tissue Factor and Full-length Tissue Factor Protect Cardiomyocytes against TNF-Alpha-induced Apoptosis
Alternatively Spliced Tissue Factor and Full-length Tissue Factor Protect Cardiomyocytes against TNF-α-induced Apoptosis. U Boltzen, et al. J Mol Cell Cardiol. ;52(5):1056-1065. PMC3994711, Figure 6

Soluble asTF and membrane-bound flTF induces membrane receptor-mediated signaling. Integrins are possible candidates for mediating the effects [], leading - directly or indirectly - to the activation of Akt, which in turn activates NFκB. Activated NFκB translocates to the nucleus and induces the transcription of its target genes coded within the genomic DNA (gDNA), such as the anti-apoptotic members of the Bcl-2 family (e.g. Bcl-xL). The induced expression of anti-apoptotic Bcl-2 family members alters the ratio of anti- and pro-apoptotic factors towards an anti-apoptotic state. This prevents the activation of caspase-3 and caspase-9 and, finally, reduces TNF-α induced apoptosis, resulting in increased cell survival of cardiomyocytes.

Automatic matches of the figure's words to Homo sapiens gene names (unchecked): AKT2, RELB, REL, AKT1, AKT3, NFKB2, RELA, TNF, TNFRSF1A, BCL2, NFKB1, FADD
